MNXR133263: protein-tyrosine-phosphatase

Reaction: 6,8-difluoro-4-methylumbelliferyl phosphate (MNXM166608) + H2O (WATER) = 2 H(+) (MNXM1) + 6,8-difluoro-7-hydroxy-4-methylcoumarin (MNXM38474) + phosphate (MNXM9)
Mass and charge balanced.
EC numbers: 3.1.3.48 (protein-tyrosine-phosphatase)

The same reaction in each source database:
- SABIO-RK 7189: H2O + 6,8-Difluoro-4-methylumbelliferyl phosphate = Phosphate + 6,8-Difluoro-4-methylumbelliferone
